ZBTB7A (zinc finger and BTB domain containing 7A)
Homo sapiens, PhosphoSitePlus regulatory sites

Protein type: C2H2-type zinc finger protein; DNA-binding; Transcription factor
UniProt: O95365

Modified sites with a known effect (1):
- K61 sumoylation: ACSQYFKkLFTSGAV | domain BTB | function: molecular association, regulation | process: transcription, inhibited | protein binding: SMRT (induced); N-CoR1 (induced); BCOR (induced) | PMID 17595526
